MNXR199333: lipopolysaccharide heptosyltransferase III

Reaction: ADP-L-glycero-beta-D-manno-heptose + an alpha-Hep-(1->3)-4-O-phospho-alpha-Hep-(1->5)-[alpha-Kdo-(2->4)]-alpha-Kdo-(2->6)-[lipid A] = an alpha-Hep-(1->7)-alpha-Hep-(1->3)-4-O-phospho-alpha-Hep-(1->5)-[alpha-Kdo-(2->4)]-alpha-Kdo-(2->6)-[lipid A] + H(+) + ADP
Mass and charge balanced.
Compounds:
- ADP-L-glycero-beta-D-manno-heptose (MNXM1108522; chebi:61506), C17H25N5O16P2, charge -2, SMILES NC1=C2N=CN([C@@H]3O[C@H](COP(=O)([O-])OP(=O)([O-])O[C@@H]4O[C@H]([C@@H](O)CO)[C@@H](O)[C@H](O)[C@@H]4O)[C@@H](O)[C@H]3O)C2=NC=N1
- an alpha-Hep-(1->3)-4-O-phospho-alpha-Hep-(1->5)-[alpha-Kdo-(2->4)]-alpha-Kdo-(2->6)-[lipid A] (MNXM1562742; metacycM:CPD-24515), C42H63N2O38P*6, charge -4, SMILES [*]N[C@H]1[C@H](OC[C@H]2O[C@H](O[*])[C@H](N[*])[C@@H](O[*])[C@@H]2O)O[C@H](CO[C@]2(C(=O)[O-])C[C@@H](O[C@]3(C(=O)[O-])C[C@@H](O)[C@@H](O)[C@@H]([C@H](O)CO)O3)[C@@H](O[C@H]3O[C@H]([C@@H](O)CO)[C@@H](OP(=O)([O-])[O-])[C@H](O[C@H]4O[C@H]([C@H](O)CO)[C@@H](O)[C@H](O)[C@@H]4O)[C@@H]3O)[C@@H]([C@H](O)CO)O2)[C@@H](O[*])[C@@H]1O[*]
- an alpha-Hep-(1->7)-alpha-Hep-(1->3)-4-O-phospho-alpha-Hep-(1->5)-[alpha-Kdo-(2->4)]-alpha-Kdo-(2->6)-[lipid A] (MNXM1562743; metacycM:CPD-24516), C49H75N2O44P*6, charge -4, SMILES [*]N[C@H]1[C@H](OC[C@H]2O[C@H](O[*])[C@H](N[*])[C@@H](O[*])[C@@H]2O)O[C@H](CO[C@]2(C(=O)[O-])C[C@@H](O[C@]3(C(=O)[O-])C[C@@H](O)[C@@H](O)[C@@H]([C@H](O)CO)O3)[C@@H](O[C@H]3O[C@H]([C@@H](O)CO)[C@@H](OP(=O)([O-])[O-])[C@H](O[C@H]4O[C@H]([C@H](O)CO[C@H]5O[C@H]([C@@H](O)CO)[C@@H](O)[C@H](O)[C@@H]5O)[C@@H](O)[C@H](O)[C@@H]4O)[C@@H]3O)[C@@H]([C@H](O)CO)O2)[C@@H](O[*])[C@@H]1O[*]
- H(+) (MNXM1; mnx:PROTON), H, charge 1, SMILES [H+]
- ADP (MNXM40333; chebi:456216), C10H12N5O10P2, charge -3, SMILES NC1=NC=NC2=C1N=CN2[C@@H]1O[C@H](COP(=O)([O-])OP(=O)([O-])[O-])[C@@H](O)[C@H]1O
EC numbers: 2.4.99.25 (lipopolysaccharide heptosyltransferase III)

The same reaction in each source database:
- MetaCyc RXN-22479: ADP-L-glycero-beta-D-manno-heptose + an alpha-Hep-(1->3)-4-O-phospho-alpha-Hep-(1->5)-[alpha-Kdo-(2->4)]-alpha-Kdo-(2->6)-[lipid A] => an alpha-Hep-(1->7)-alpha-Hep-(1->3)-4-O-phospho-alpha-Hep-(1->5)-[alpha-Kdo-(2->4)]-alpha-Kdo-(2->6)-[lipid A] + ADP + H+
